A KEGG ortholog group

Functional classification
KEGG Orthology (KO) > Brite Hierarchies > Protein families: signaling and cellular processes > Transporters
Transporters > Solute carrier family (SLC) > SLC26: Multifunctional anion exchanger

The ortholog described above: solute carrier family 26, member 10
KEGG ortholog K14707
Symbol: SLC26A10

Genes in model organisms
Mus musculus (house mouse): Slc26a10
Rattus norvegicus (rat): Slc26a10
Danio rerio (zebrafish): slc26a10

Cross-references
TC: 2.A.53.2

References
Andharia N et al. Electrophysiological properties of anion exchangers in the luminal membrane of guinea pig pancreatic duct cells. Pflugers Arch 470:897-907 (2018) doi:10.1007/s00424-018-2116-1
